# Exostosin-1 (gene EXT1, UniProt Q16394, HMDBP01699, locus 8q24.11); also called Glucuronosyl-N-acetylglucosaminyl-proteoglycan/N-acetylglucosaminyl-proteoglycan 4-alpha-N-acetylglucosaminyltransferase, Multiple exostoses protein 1, Putative tumor suppressor protein EXT1

Organism: Homo sapiens
Type: enzyme
EC: 2.4.1.225
Location: Golgi apparatus membrane; Endoplasmic reticulum membrane; Single-pass type II membrane protein; Single-pass type II membrane protein
General function: Involved in transferase activity, transferring hexosyl groups
Specific function: Glycosyltransferase required for the biosynthesis of heparan-sulfate. The EXT1/EXT2 complex possesses substantially higher glycosyltransferase activity than EXT1 or EXT2 alone. Appears to be a tumor suppressor.
Domains: Exostosin (PF03016), Glyco_transf_64 (PF09258)

## Reactions
Uridine diphosphate-N-acetylglucosamine + beta-D-glucuronosyl-(1->4)-N-acetyl-alpha-D-glucosaminyl-proteoglycan = Uridine 5'-diphosphate + N-acetyl-alpha-D-glucosaminyl-(1->4)-beta-D-glucuronosyl-(1->4)-N-acetyl-alpha-D-glucosaminyl-proteoglycan (experimental data)
Uridine diphosphate glucuronic acid + N-acetyl-alpha-D-glucosaminyl-(1->4)-beta-D-glucuronosyl-proteoglycan = Uridine 5'-diphosphate + beta-D-glucuronosyl-(1->4)-N-acetyl-alpha-D-glucosaminyl-(1->4)-beta-D-glucuronosyl-proteoglycan (experimental data)
UDP-D-glucuronate+ = UDP+ (experimental data; R05935)
reaction R10138 (experimental data)
reaction R10139 (experimental data)

## Pathways
Glycosaminoglycan biosynthesis - heparan sulfate / heparin (map00534); protein glycosylation

## Associated metabolites
Uridine diphosphate-N-acetylglucosamine; Uridine 5'-diphosphate; Uridine diphosphate glucuronic acid

## Gene Ontology
Biological process: olfactory bulb development; protein glycosylation; ossification; signal transduction; glycosaminoglycan biosynthetic process; heparan sulfate proteoglycan biosynthetic process, polysaccharide chain biosynthetic process; skeletal system development; axon guidance; gastrulation; embryonic skeletal joint development; endoderm development; mesoderm development
Cellular component: integral to endoplasmic reticulum membrane; Golgi membrane
Component: intrinsic to endoplasmic reticulum membrane; intrinsic to organelle membrane; intrinsic to membrane; membrane part; membrane; cell part
Function: transferase activity, transferring hexosyl groups; transferase activity, transferring glycosyl groups; catalytic activity; transferase activity
Molecular function: protein homodimerization activity; N-acetylglucosaminyl-proteoglycan 4-beta-glucuronosyltransferase activity; heparan sulfate N-acetylglucosaminyltransferase activity; glucuronosyl-N-acetylglucosaminyl-proteoglycan 4-alpha-N-acetylglucosaminyltransferase activity

## References
PMID 14702039, PMID 15489334, PMID 7550340, PMID 9119404, PMID 10679296, PMID 11518722, PMID 10679937, PMID 8981950, PMID 9326317, PMID 9463333, PMID 9521425, PMID 10441575, PMID 10480354, PMID 11169766, PMID 11391482